Prickle1 mouse PMID:33144400
Organism: Mus musculus
Type: Gene Ontology causal activity model
Gene products: Prickle1

Activities:
1. activity of Prickle1 [mutant phenotype: PMID 33144400]
   part of: polarized secretion of basement membrane proteins in epithelium [PMID 33144400]

2. activity of Prickle1 [mutant phenotype: PMID 33144400]
   part of: tear secretion [PMID 33144400]

3. activity of Prickle1 [mutant phenotype: PMID 33144400]
   part of: animal organ morphogenesis [PMID 33144400]

4. activity of Prickle1 [mutant phenotype: PMID 33144400]
   part of: basement membrane organization [PMID 33144400]

5. activity of Prickle1 [mutant phenotype: PMID 33144400]
   part of: cell-cell adhesion [PMID 33144400]

6. activity of Prickle1 [mutant phenotype: PMID 33144400]
   part of: cytoskeleton-dependent intracellular transport [PMID 33144400]

7. activity of Prickle1 [mutant phenotype: PMID 33144400]
   part of: vesicle-mediated transport [PMID 33144400]

8. activity of Prickle1 [mutant phenotype: PMID 33144400]
   part of: Wnt signaling pathway, planar cell polarity pathway (part of axis elongation) [PMID 33144400]